PpGpp biosynthesis in Escherichia coli O139:H28 (strain E24377A / ETEC)

Class: Purine metabolism

Sub-pathway: ppGpp from GTP
Step 2 of 2: Guanosine-5'-triphosphate,3'-diphosphate pyrophosphatase, gene gppA (EcE24377A_4289), UniProt A7ZTY0, EC 3.6.1.40
  guanosine 3'-diphosphate 5'-triphosphate + H2O = guanosine 3',5'-bis(diphosphate) + phosphate + H(+) [RHEA:13073]
  Evidence for the pathway: by sequence model
